Pathway figure: Dental pulp stem cell-derived exosomes revitalize salivary gland epithelial cell function in NOD mice via the GPER-mediated cAMP/PKA/CREB signaling pathway
Paper: Dental pulp stem cell-derived exosomes revitalize salivary gland epithelial cell function in NOD mice via the GPER-mediated cAMP/PKA/CREB signaling pathway. Shilin Hu, et al. J Transl Med. 2023;21:361. PMC10239098, F8

Caption: Schematic diagram of DPSC-Exos-mediated activation of saliva secretory function in NOD/ltj mice
